A biosynthetic gene cluster
Organism: Acanthopleuribacter pedis KCTC 12899 (NCBI taxon 442870)
Biosynthetic class: PKS, Trans-AT type I; NRPS, Type I
Locus: JAFREP010000003.1, positions 413747-538634. Evidence linking the locus to the compound: Correlation of genomic and metabolomic data
Annotation: completeness unknown, quality questionable.

Genes, in cluster order
J3U88_04895 (MBO1317789.1; 439 aa, - strand): glycosyltransferase family 1 protein. predicted role: biosynthetic, additional; domains MGT
fabD (J3U88_04900, MBO1317790.1; 380 aa, - strand): ACP S-malonyltransferase. predicted role: biosynthetic; domain order PKS_AT; EC 2.3.1.39
J3U88_04905 (MBO1317791.1; 326 aa, + strand): hypothetical protein
J3U88_04910 (MBO1317792.1; 372 aa, - strand): hypothetical protein
J3U88_04915 (MBO1317793.1; 500 aa, - strand): AAA family ATPase
J3U88_04920 (MBO1317794.1; 710 aa, - strand): ABC transporter ATP-binding protein. predicted role: transport
J3U88_04925 (MBO1317795.1; 15100 aa, + strand): amino acid adenylation domain-containing protein. predicted role: biosynthetic; domain order PKS_KS(Trans-AT-KS) - PKS_DHt - PKS_PP - PKS_KS(Trans-AT-KS) - Trans-AT_docking - PKS_KR - PKS_PP - PKS_KS(Trans-AT-KS) - Trans-AT_docking - PKS_KR - cMT - ACP - PKS_KS(Trans-AT-KS) - Trans-AT_docking - oMT - ACP - PP-binding - PKS_KS(Trans-AT-KS) - Trans-AT_docking - PP-binding - Heterocyclization - Heterocyclization - AMP-binding - PP-binding - PKS_KS(Trans-AT-KS) - Trans-AT_docking - PKS_PP - PKS_KS(Trans-AT-KS) - Trans-AT_docking - PKS_DH2 - PKS_KR - cMT - PKS_PP - PKS_KS(Trans-AT-KS) - Trans-AT_docking - PKS_KR - cMT - ACP_beta - PKS_KS(Trans-AT-KS) - PKS_DHt - PKS_KR - PKS_PP - PKS_KS(Trans-AT-KS) - Trans-AT_docking - PKS_DH2 - PS - PKS_KR - PKS_PP - PKS_KS(Trans-AT-KS) - Trans-AT_docking
J3U88_04930 (MBO1317796.1; 2914 aa, + strand): SDR family NAD(P)-dependent oxidoreductase. predicted role: biosynthetic; domain order PKS_DH2 - PKS_KR - cMT - ACP - PKS_KS(Trans-AT-KS) - Trans-AT_docking - ACP - Heterocyclization - Heterocyclization
J3U88_04935 (MBO1317797.1; 4251 aa, + strand): amino acid adenylation domain-containing protein. predicted role: biosynthetic; domain order AMP-binding - PP-binding - PKS_KS(Trans-AT-KS) - Trans-AT_docking - PKS_PP - PKS_KS(Trans-AT-KS) - Trans-AT_docking - PKS_KR - PKS_PP - PKS_KS(Trans-AT-KS) - PKS_DHt - PKS_KR - PP-binding
J3U88_04940 (MBO1317798.1; 5009 aa, + strand): SDR family NAD(P)-dependent oxidoreductase. predicted role: biosynthetic; domain order PKS_KS(Trans-AT-KS) - PKS_DHt - PKS_PP - PKS_KS(Trans-AT-KS) - Trans-AT_docking - PKS_DH2 - PS - PKS_KR - ACP - PKS_KS(Trans-AT-KS) - Trans-AT_docking - PKS_KR - PP-binding - PKS_KS(Trans-AT-KS) - Trans-AT_docking - PKS_KR - ACP
J3U88_04945 (MBO1317799.1; 9819 aa, + strand): SDR family NAD(P)-dependent oxidoreductase. predicted role: biosynthetic; domain order PKS_KS(Trans-AT-KS) - PKS_DHt - PKS_KS(Trans-AT-KS) - Trans-AT_docking - PKS_DH2 - PKS_KR - PP-binding - PKS_KS(Trans-AT-KS) - Trans-AT_docking - PKS_KR - PP-binding - PKS_KS(Trans-AT-KS) - Trans-AT_docking - PKS_KR - cMT - PP-binding - PKS_KS(Trans-AT-KS) - Trans-AT_docking - PKS_DH2 - PS - PKS_KR - PKS_PP - PKS_KS(Trans-AT-KS) - Trans-AT_docking - PKS_KR - PKS_PP - Thioesterase - PKS_KS(Trans-AT-KS) - PKS_DHt - PKS_PP - Condensation_LCL - Thioesterase
J3U88_04950 (MBO1317800.1; 383 aa, + strand): LLM class flavin-dependent oxidoreductase. predicted role: other
J3U88_04955 (MBO1317801.1; 599 aa, + strand): hypothetical protein. predicted role: biosynthetic, additional; domains Carbam_trans_N

References: doi:10.5281/zenodo.8013901, doi:10.3929/ethz-b-000601688

This cluster makes phorbactazole A, phorbactazole B, phorbactazole C, phorbactazole D and 2 more (MIBiG BGC0002813).

Compounds
phorbactazole A: C51H73N3O17, 999.4940 Da; SMILES C[C@@](O1)([H])C[C@@H](OC)[C@H](C)C1(O)CC2=NC(/C=C([C@@]3([H])[C@H](C)[C@@H](OC(/C=C\C4)=O)C[C@](C/C=C(C)/C5=NC([C@]6([H])C[C@@H](OC(N)=O)[C@H](O)[C@@](C[C@H](O)C[C@@H](O)[C@H](/C=C/[C@@]7([H])O[C@@]4([H])[C@@H](C)[C@H](O)C7)O)([H])O6)=CO5)([H])O3)\C)=CO2; bioactivity: cytotoxic; structure evidence: NMR
phorbactazole B: C50H72N2O16, 956.4882 Da; SMILES CC[C@@](O1)([H])C[C@@H](OC)[C@H](C)C1(O)CC2=NC(/C=C([C@@]3([H])[C@H](C)[C@@H](OC(/C=C\C4)=O)C[C@](C/C=C(C)/C5=NC([C@]6([H])C[C@@H](O)[C@H](O)[C@@](C[C@H](O)C[C@@H](O)[C@H](/C=C/[C@@]7([H])O[C@@]4([H])[C@@H](C)[C@H](O)C7)O)([H])O6)=CO5)([H])O3)\C)=CO2; bioactivity: cytotoxic; structure evidence: NMR
phorbactazole C: C57H83N3O22, 1161.5468 Da; SMILES C[C@]1([H])OC(O)(CC2=NC(/C=C(C)/[C@]3([C@@H]([C@H](C[C@]([H])(O3)C/C=C4\C)OC(/C=C\C[C@]([H])([C@H]([C@@H](C5)O)C)O[C@]5([H])/C=C/[C@H](O[C@@]6(O[C@@]([H])([C@H]([C@@H]([C@H]6O)O)O)CO)[H])[C@H](O)C[C@@H](O)C[C@]([H])(O7)[C@@H](O)[C@H](OC(N)=O)C[C@@]7([H])C8=COC4=N8)=O)C)[H])=CO2)[C@@H](C)[C@H](OC)C1; bioactivity: cytotoxic; structure evidence: NMR
phorbactazole D: C56H82N2O21, 1118.5410 Da; SMILES C[C@@](O1)([H])C[C@@H](OC)[C@H](C)C1(O)CC2=NC(/C=C([C@@]3([H])[C@H](C)[C@@H](OC(/C=C\C4)=O)C[C@](C/C=C(C)/C5=NC([C@]6([H])C[C@@H](O)[C@H](O)[C@@](C[C@H](O)C[C@@H](O)[C@H](/C=C/[C@@]7([H])O[C@@]4([H])[C@@H](C)[C@H](O)C7)O[C@]8([H])O[C@@](CO)([H])[C@@H](O)[C@H](O)[C@H]8O)([H])O6)=CO5)([H])O3)\C)=CO2; bioactivity: cytotoxic; structure evidence: NMR
phorbactazole E: C57H81N3O21, 1143.5363 Da; SMILES C[C@@](O/1)([H])C[C@@H](OC)[C@H](C)C1=C/C2=NC(/C=C([C@@]3([H])[C@H](C)[C@@H](OC(/C=C\C4)=O)C[C@](C/C=C(C)/C5=NC([C@]6([H])C[C@@H](OC(N)=O)[C@H](O)[C@@](C[C@H](O)C[C@@H](O)[C@H](/C=C/[C@@]7([H])O[C@@]4([H])[C@@H](C)[C@H](O)C7)O[C@]8([H])O[C@@](CO)([H])[C@@H](O)[C@H](O)[C@H]8O)([H])O6)=CO5)([H])O3)\C)=CO2; bioactivity: cytotoxic; structure evidence: NMR
phorbactazole F: C56H77N3O20, 1111.5100 Da; SMILES C[C@@](O/1)([H])CC=C(C)C1=C/C2=NC(/C=C([C@@]3([H])[C@H](C)[C@@H](OC(/C=C\C4)=O)C[C@](C/C=C(C)/C5=NC([C@]6([H])C[C@@H](OC(N)=O)[C@H](O)[C@@](C[C@H](O)C[C@@H](O)[C@H](/C=C/[C@@]7([H])O[C@@]4([H])[C@@H](C)[C@H](O)C7)O[C@]8([H])O[C@@](CO)([H])[C@@H](O)[C@H](O)[C@H]8O)([H])O6)=CO5)([H])O3)\C)=CO2; bioactivity: cytotoxic; structure evidence: NMR